GPI transamidase component GAA1 (GAA1, YLR088W, UniProt P39012)

Organism: Saccharomyces cerevisiae S288C
Location: Endoplasmic reticulum membrane; Multi-pass membrane protein
General function: Involved in GPI-anchor transamidase activity
Specific function: Component of the GPI transamidase complex. Required for a terminal step of GPI anchor attachment onto proteins. Affects endocytosis

Gene Ontology:
Component: GPI-anchor transamidase complex; cell part; membrane part; intrinsic to membrane; integral to membrane; macromolecular complex; protein complex

References:
PMID 7730400, PMID 9169871, PMID 11598210, PMID 16847258